EARS2 (Homo sapiens): relations recorded in KEGG
These relations were computed from reaction records, so a cited paper may support only one of the underlying steps.

EARS2 catalyses a step that follows the step catalysed by GGH; OPLAH [PMID 21651516].
EARS2 catalyses a step that precedes the step catalysed by CARNS1.